Text mining of the figure suggests these Homo sapiens genes: HMGCS1, HMGCR, MVK, PMVK, MVD, IDI1, LSS, DHCR7, DHCR24

Caption: Overview of the cholesterol synthesis pathway. The cholesterol synthesis pathway uses acetyl-CoA and generates isoprenoid intermediates and cholesterol. Sequential molecules and key enzymes are described in a schematic diagram. HMGCS1, 3-hydroxy-3-methylglutaryl-CoA synthase 1; HMGCR, 3-hydroxy-3-methylglutaryl-CoA reductase; MVK, mevalonate Kinase; PMVK, phosphomevalonate kinase; MVD, mevalonate diphosphate decarboxylase; IDI1, isopentenyl-diphosphate delta isomerase 1; FPPS, farnesyl pyrophosphate synthase; GGPPS, geranylgeranyl diphosphate synthase; SQS, squalene synthase; SQE, squalene epoxidase; LSS, lanosterol synthase; CYP51, lanosterol 14alpha-demethylase; DHCR7, 7-dehydrocholesterol reductase; DHCR24, 24-dehydrocholesterol reductase. Green letters indicate enzymes and orange letters indicate protein modification.
Paper: Regulation of Osteoclast Differentiation and Activity by Lipid Metabolism. Haemin Kim, et al. Cells. 2021 Jan;10(1):89. PMC7825801, F2
Pathway figure: Cholesterol synthesis pathway
